Pathway figure: LncRNAs serve as p53 regulators and effectors, participating in the p53 regulatory pathway
Paper: Genetic polymorphisms of lncRNA-p53 regulatory network genes are associated with concurrent chemoradiotherapy toxicities and efficacy in nasopharyngeal carcinoma patients. Youhong Wang, et al. Sci Rep. 2017;7:8320. PMC5559481, F1
Text mining of the figure suggests these Homo sapiens genes: MEG3, LINC-ROR, LINC-PINT, TUSC7

Caption: LncRNAs serve as p53 regulators and effectors, participating in the p53 regulatory pathway. On the one hand, lncRNAs are able to regulate p53 directly or indirectly at the transcriptional or posttranscriptional levels such as MEG3. On the other hand, several lncRNAs could be induced or suppressed by p53 such as LINC-ROR, pR-lncRNA-1, LINC-PINT and TUSC7.
